gnat2 (ZFIN:ZDB-GENE-011128-10)
GO-CAM causal activity model. Organism: Danio rerio.

Annotated activities:
- gnat2 acts causally upstream of or within detection of light stimulus involved in visual perception [mutant phenotype: PMID 12533607]